Relations of Homo sapiens SUMO1P1 in Comparative Toxicogenomics Database, through Pathway Commons

SUMO1P1 is affected by 17beta-estradiol [PMID 23019147]; Arsenic [PMID 25304211]; aflatoxin B1 [PMID 27153756]; ivermectin [PMID 32959892].